ModelSEED biochemistry: EC 2.3.2 (part 2 of 2)

122 reactions.

gamma-Glutamylcysteine <=> L-Cysteine + 5-Oxoproline
  (5-L-Glutamyl)-L-amino-acid 5-glutamyltransferase (cyclizing), rxn01981; EC 2.3.2.4; KEGG R02743
(5-L-Glutamyl)-L-amino acid <=> 5-Oxoproline + L-Amino acid
  (5-L-Glutamyl)-L-amino-acid 5-glutamyltransferase (cyclizing), rxn06472; EC 2.3.2.4; KEGG R03749; Rhea 20505, 20506, 20507, 20508
5-L-GLUTAMYL-L-AMINO-ACID <=> 5-Oxoproline + L-2-AMINO-ACID
  gamma-L-glutamylcyclotransferase, rxn19757; EC 2.3.2.4; MetaCyc GAMMA-GLUTAMYLCYCLOTRANSFERASE-RXN; also called (5-L-glutamyl)-L-amino-acid 5-glutamyltransferase (cyclizing); (gamma-L-glutamyl)-L-amino-acid gamma-glutamyltransferase (cyclizing); L-glutamic cyclase; gamma-glutamyl-amino acid cyclotransferase
L-Glutaminyl-peptide <=> NH3 + 5-Oxoprolyl-peptide
  L-Glutaminyl-peptide gamma-gluramyltransferase (cyclizing), rxn02849; EC 2.3.2.5; KEGG R04058
Glutaminyl-Peptides <=> NH3 + H+ + 5-OXOPROLYL-PEPTIDE
  L-glutaminyl-peptide gamma-glutamyltransferase (cyclizing), rxn19837; EC 2.3.2.5; MetaCyc GLUTAMINYL-PEPTIDE-CYCLOTRANSFERASE-RXN; also called glutaminyl cyclase; glutaminyl-peptide cyclotransferase; glutaminyl-tRNA cyclotransferase; glutaminyl-transfer ribonucleate cyclotransferase; not balanced as written (CPDFORMERROR)
Proteins-with-N-Terminal-L-Glutamine <=> NH3 + Protein-N-terminal-5-oxo-prolines
  unnamed reaction, rxn41770; EC 2.3.2.5; MetaCyc RXN-19145
Protein + L-Leucyl-tRNA <=> tRNA + L-Leucyl-protein
  L-Leucyl-tRNA:protein leucyltransferase, rxn06491; EC 2.3.2.6; KEGG R03813; not balanced as written (MI:C:-5/H:-5/N:-5/R:1|CI:-1)
Charged-LEU-tRNAs + General-Protein-Substrates <=> L-leucyl-protein + tRNA-Holder
  leucyltransferase, rxn20030; EC 2.3.2.6; MetaCyc LEUCYLTRANSFERASE-RXN; also called L-leucyl-tRNA:protein leucyltransferase; leucyl, phenylalanine-tRNA-protein transferase; leucyl-phenylalanine-transfer ribonucleate-protein aminoacyltransferase; leucyl-phenylalanine-transfer ribonucleate-protein transferase; not balanced as written (MI:C:-17/H:-17/N:-13/O:-5/R:1|CI:-1)
Charged-LEU-tRNAs + Protein-N-terminal-L-Arginine <=> LEU-tRNAs + L-leucyl-L-arginyl-Protein
  unnamed reaction, rxn40583; EC 2.3.2.6; MetaCyc RXN-17846
H+ + L-Asparagine + Hydroxylamine => NH3 + L-Aspartylhydroxamate
  L-Asparagine:hydroxylamine gamma-aspartyltransferase, rxn01083; EC 2.3.2.7; KEGG R01485; MetaCyc ASPARTYLTRANSFERASE-RXN; Rhea 11252, 11253, 11254, 11255; also called aspartotransferase; aspartyltransferase; beta-aspartyl transferase
Protein + L-Arginyl-tRNA <=> tRNA + L-Arginyl-protein
  L-Arginyl-tRNA:protein arginyltransferase, rxn06511; EC 2.3.2.8; not balanced as written (MI:C:-8/H:-10/N:-6/O:-2/R:1|CI:-1)
Protein + L-Arginyl-tRNA <=> H+ + L-Arginyl-protein + tRNA(Arg)
  L-Arginyl-tRNA:protein arginyltransferase, rxn11996; EC 2.3.2.8; KEGG R03862; not balanced as written (MI:C:-13/H:-20/N:-1/O:-15/P:-2/R:-1|CI:2)
Charged-ARG-tRNAs + General-Protein-Substrates <=> ARG-tRNAs + Protein-L-Arginines
  arginyl-transfer ribonucleate-protein transferase, rxn19183; EC 2.3.2.8; MetaCyc ARGINYLTRANSFERASE-RXN; also called L-arginyl-tRNA:protein arginyltransferase; arginine transferase; arginyl-tRNA protein transferase; arginyl-transfer ribonucleate-protein aminoacyltransferase; not balanced as written (MI:C:-4/H:-4/N:-2/O:-3/R:-2)
Charged-ARG-tRNAs + General-Protein-Substrates <=> ARG-tRNAs + Protein-N-terminal-L-Arginine
  unnamed reaction, rxn40949; EC 2.3.2.8; MetaCyc ARGINYLTRANSFERASE-RXN; not balanced as written (MI:C:-4/H:-3/N:-2/O:-3/R:-3)
Agaritine + A <=> gamma-L-Glutamyl-acceptor + 4-Hydroxymethylphenylhydrazine
  (gamma-L-Glutamyl)-N1-(4-hydroxymethylphenyl)hydrazine:(acceptor) gamma-glutamyltransferase, rxn06423; EC 2.3.2.9; KEGG R03609; also called (gamma-L-Glutamyl)-N1-(4-hydroxymethylphenyl)hydrazine:(aaceptor); (gamma-L-Glutamyl)-N1-(4-hydroxymethylphenyl)hydrazine:(acceptor)
Agaritine + Non-Glutamylated-Glutamyl-Acceptors <=> H+ + 4-Hydroxymethylphenylhydrazine + Gamma-Glutamylated-Glutamyl-acceptors
  agaritine gamma-glutamyltransferase, rxn19079; EC 2.3.2.9; MetaCyc AGARITINE-GAMMA-GLUTAMYLTRANSFERASE-RXN; also called (gamma-L-glutamyl)-1-N-(4-hydroxymethylphenyl)hydrazine:(acceptor) gamma-glutamyltransferase; (gamma-L-glutamyl)-1-N-(4-hydroxymethylphenyl)hydrazine:acceptor gamma-glutamyltransferase; (gamma-L-glutamyl)-N1-(4-hydroxymethylphenyl)hydrazine:(acceptor) gamma-glutamyltransferase; (gamma-L-glutamyl)-N1-(4-hydroxymethylphenyl)hydrazine:acceptor gamma-glutamyltransferase
UDP-N-acetylmuramoyl-L-alanyl-D-glutamyl-L-lysyl-D-alanyl-D-alanine + L-Alanyl-tRNA <=> H+ + UDP-N-acetylmuramoyl-L-alanyl-D-glutamyl-N6-(L-alanyl)-L-lysyl-D- alanyl-D-alanine + tRNA
  L-alanyl-tRNA:UDP-N-acetylmuramoyl-L-alanyl-D-glutamyl-L-lysyl-D-alanyl-D-alanine N6-alanyltransferase, rxn06745; EC 2.3.2.10; KEGG R04613
Undecaprenyl-diphospho-N-acetylmuramoyl-(N-acetylglucosamine)-L-alanyl-D-glutaminyl-L-lysyl-D-alanyl-D-alanine + 5 Glycyl-tRNA(Gly) <=> 5 H+ + Undecaprenyl-diphospho-N-acetylmuramoyl-(N-acetylglucosamine)-L- alanyl-D-glutaminyl-L-lysyl-(glycyl)5-D-alanyl-D-alanine + 5 tRNA(Gly)
  L-Alanyl-tRNA:UDP-N-acetylmuramoyl-L-alanyl-D-glutamyl-L-lysyl-D-, rxn06836; EC 2.3.2.10; also called alanyl-D-alanine N6-alanyltransferase; not balanced as written (MI:C:-25/H:-55/N:25/O:-65/P:-10/R:-10|CI:10)
Undecaprenyl-diphospho-N-acetylmuramoyl-(N-acetylglucosamine)-L-alanyl-D-isoglutaminyl-L-lysyl-D-alanyl-D-alanine + 5 Glycyl-tRNA(Gly) <=> 5 H+ + Undecaprenyl-diphospho-N-acetylmuramoyl-(N-acetylglucosamine)-L- alanyl-D-isoglutaminyl-L-lysyl-(glycyl)5-D-alanyl-D-alanine + 5 tRNA(Gly)
  L-Alanyl-tRNA:UDP-N-acetylmuramoyl-L-alanyl-D-glutamyl-L-lysyl-D-, rxn06837; EC 2.3.2.10; KEGG R05031; also called alanyl-D-alanine N6-alanyltransferase; not balanced as written (MI:C:-25/H:-55/N:25/O:-65/P:-10/R:-10|CI:10)
Undecaprenyl-diphospho-N-acetylmuramoyl-(N-acetylglucosamine)-L-alanyl-D-glutaminyl-meso-2,6-diaminopimeloyl-D-alanyl-D-alanine + 5 Glycyl-tRNA(Gly) <=> 5 H+ + Undecaprenyl-diphospho-N-acetylmuramoyl-(N-acetylglucosamine)-L- alanyl-D-glutaminyl-meso-2,6-diaminopimeloyl-(glycyl)5-D-alanyl-D- alanine + 5 tRNA(Gly)
  L-Alanyl-tRNA:UDP-N-acetylmuramoyl-L-alanyl-D-glutamyl-L-lysyl-D-, rxn06838; EC 2.3.2.10; also called alanyl-D-alanine N6-alanyltransferase; not balanced as written (MI:C:-25/H:-55/N:25/O:-65/P:-10/R:-10|CI:10)
Undecaprenyl-diphospho-N-acetylmuramoyl-(N-acetylglucosamine)-L-alanyl-gamma-D-glutamyl-L-lysyl-D-alanyl-D-alanine + L-Alanyl-tRNA <=> H+ + tRNA(Ala) + Undecaprenyl-diphospho-N-acetylmuramoyl-(N-acetylglucosamine)-L-alanyl-gamma-D-glutamyl-L-lysyl-(L-alanyl)-D-alanyl-D-alanine
  L-alanyl-tRNA:undecaprenyl-diphospho-N-acetylmuramoyl-(N-acetylglucosamine)-L-alanyl-gamma-D-glutamyl-L-lysyl-D-alanyl-D-alanine N6-alanyltransferase, rxn13996; EC 2.3.2.10; KEGG R08779; not balanced as written (MI:C:-5/H:-11/N:5/O:-13/P:-2/R:-2|CI:2)
UDPMurAc(oyl-L-Ala-D-gamma-Glu-L-Lys-D-Ala-D-Ala) + Charged-ALA-tRNAs <=> UDP-N-acetylmuramoyl-L-alanyl-D-glutamyl-N6-(L-alanyl)-L-lysyl-D- alanyl-D-alanine + ALA-tRNAs
  uridine diphosphoacetylmuramoylpentapeptide lysine N6-alanyltransferase, rxn17489; EC 2.3.2.10; MetaCyc 2.3.2.10-RXN; also called L-alanyl-tRNA:UDP-N-acetylmuramoyl-L-alanyl-D-glutamyl-L-lysyl-D-alanyl-D-alanine 6-N-alanyltransferase; L-alanyl-tRNA:UDP-N-acetylmuramoyl-L-alanyl-D-glutamyl-L-lysyl-D-alanyl-D-alanine N6-alanyltransferase; UDP-N-acetylmuramoylpentapeptide lysine N6-alanyltransferase; UDP-N-acetylmuramoylpentapeptide-lysine N6-alanyltransferase
Phosphatidylglycerol + L-Alanyl-tRNA <=> 3-O-L-Alanyl-1-O-phosphatidylglycerol + tRNA
  L-Alanyl-tRNA:phosphatidylglycerol alanyltransferase, rxn06301; EC 2.3.2.11; KEGG R03039
H+ + Charged-ALA-tRNAs + L-1-PHOSPHATIDYL-GLYCEROL <=> 3-O-L-Alanyl-1-O-phosphatidylglycerol + ALA-tRNAs
  alanylphosphatidylglycerol synthase, rxn19084; EC 2.3.2.11; MetaCyc ALANYLPHOSPHATIDYLGLYCEROL-SYNTHASE-RXN; also called L-alanyl-tRNA:phosphatidylglycerol alanyltransferase; O-alanylphosphatidylglycerol synthase; alanyl phosphatidylglycerol synthetase
Peptidyl-tRNA + Aminoacyl-tRNA <=> H+ + tRNA + Peptidyl-aminoacyl-tRNA
  Peptidyl-tRNA:aminoacyl-tRNA N-peptidyltransferase, rxn06764; EC 2.3.2.12; KEGG R04685
AminoAcyl-tRNAs + Peptidyl-tRNAs <=> Peptidyl-AminoAcyl-tRNAs + tRNA-Holder
  ribosomal peptidyltransferase, rxn20518; EC 2.3.2.12; MetaCyc PEPTIDYLTRANSFERASE-RXN; also called peptidyl-tRNA:aminoacyl-tRNA N-peptidyltransferase; peptidyltransferase; transpeptidase; not balanced as written (CPDFORMERROR)
Peptidyl-tRNAs + Charged-tRNAs <=> Peptidyl-AminoAcyl-tRNAs + tRNAs
  unnamed reaction, rxn46245; EC 2.3.2.12; MetaCyc PEPTIDYLTRANSFERASE-RXN; not balanced as written (CPDFORMERROR)
Alkylamine + Protein glutamine <=> NH3 + Protein N5-alkylglutamine
  Protein-glutamine:amine gamma-glutamyltransferase, rxn06546; EC 2.3.2.13; KEGG R03983
Alkylamines + Protein-L-glutamine <=> NH3 + Protein-N5-alkylglutamines
  transglutaminase, rxn17490; EC 2.3.2.13; MetaCyc 2.3.2.13-RXN; also called Factor XIIIa; R-glutaminyl-peptide:amine gamma-glutamyl transferase; fibrin stabilizing factor; fibrinoligase
Alkylamines + Protein-L-glutamine <=> NH3 + Protein-N5-alkylglutamines
  2.3.2.13-RXN.e, rxn37916; EC 2.3.2.13; MetaCyc 2.3.2.13-RXN; also called Factor XIIIa; R-glutaminyl-peptide:amine gamma-glutamyl transferase; fibrin stabilizing factor; fibrinoligase; obsolete duplicate of rxn17490
Serotonin + Protein-L-glutamine <=> NH3 + Protein-N6-5-glutamyl-serotonin
  unnamed reaction, rxn46566; EC 2.3.2.13; MetaCyc RXN-19236
L-Glutamine + D-Alanine <=> NH3 + gamma-L-Glutamyl-D-alanine
  L-Glutamine:D-alanine gamma-glutamyltransferase, rxn00850; EC 2.3.2.14; KEGG R01149; MetaCyc D-ALANINE-GAMMA-GLUTAMYLTRANSFERASE-RXN; Rhea 23556, 23557, 23558, 23559; also called D-alanine gamma-glutamyltransferase
GSH + [Glu(-Cys)]n-Gly <=> Glycine + [Glu(-Cys)]n+1-Gly
  Glutathione:poly(4-glutamyl-cysteinyl)glycine 4-glutamylcysteinyltransferase, rxn06540; EC 2.3.2.15; KEGG R03956; Rhea 17917, 17918, 17919, 17920; also called 4-glutamylcysteinyltransferase; Glutathione:poly(4-glutamyl-cysteinyl)glycine
Glycine => GSH
  phytochelatin synthase, rxn17491; EC 2.3.2.15; MetaCyc 2.3.2.15-RXN, RXN-12528; also called gamma-glutamylcysteine dipeptidyl transpeptidase; glutathione gamma-glutamylcysteinyltransferase; glutathione:poly(4-glutamyl-cysteinyl)glycine 4-glutamylcysteinyltransferase; not balanced as written (MI:C:-8/H:-11/N:-2/O:-4/S:-1|CI:1)
Glycine => GSH
  phytochelatin synthase, rxn27509; EC 2.3.2.15; MetaCyc 2.3.2.15-RXN, RXN-12528; also called gamma-glutamylcysteine dipeptidyl transpeptidase; glutathione gamma-glutamylcysteinyltransferase; glutathione:poly(4-glutamyl-cysteinyl)glycine 4-glutamylcysteinyltransferase; not balanced as written (MI:C:-8/H:-11/N:-2/O:-4/S:-1|CI:1); obsolete duplicate of rxn17491
Undecaprenyl-diphospho-N-acetylmuramoyl-(N-acetylglucosamine)-L-alanyl-D-isoglutaminyl-L-lysyl-D-alanyl-D-alanine + Glycyl-tRNA(Gly) <=> H+ + tRNA(Gly) + Und-PP-MurNAc-(GlcNAc)-L-Ala-D-isoglutaminyl-L-Lys-(Gly)-D-Ala-D-Ala
  glycyl-tRNA:undecaprenyl-diphospho-N-acetylmuramoyl-(N-acetylglucosamine)-L-alanyl-D-isoglutaminyl-L-lysyl-D-alanyl-D-alanine N6-glycyltransferase, rxn14297; EC 2.3.2.16; KEGG R08776; Rhea 30435, 30436, 30437, 30438; not balanced as written (MI:C:-5/H:-11/N:5/O:-13/P:-2/R:-2|CI:2)
GlcNAc-(1->4)-MurNAc(oyl-L-Ala-gamma-D-iGln-L-Lys-D-Ala-D-Ala)-diphosphoundecaprenol + Charged-GLY-tRNAs <=> GlcNAc-(1->4)-MurNAc(oyl-L-Ala-gamma-D-iGln-L-Lys-(Gly)-D-Ala-D-Ala)-diphosphoundecaprenol + GLY-tRNAs
  femX (gene name), rxn21614; EC 2.3.2.16; MetaCyc RXN-11295; also called N-acetylmuramoyl-L-alanyl-D-glutamyl-L-lysyl-D-alanyl-D-alanine-diphosphoundecaprenyl-N-acetylglucosamine:N6-glycine transferase; alanyl-D-alanine-diphospho-ditrans,octacis-undecaprenyl-N-acetylglucosamine:glycine N6-glycyltransferase; lipid II:glycine glycyltransferase
GlcNAc-(1->4)-MurNAc(oyl-L-Ala-gamma-D-iGln-L-Lys-D-Ala-D-Ala)-diphosphoundecaprenol + Charged-ALA-tRNAs <=> ALA-tRNAs + N-acetylmuramoyl-L-alanyl-D-isoglutaminyl-N6-(L-alanyl)-L-lysyl-D-alanyl-D-alanine-diphosphoundecaprenyl-N-acetylglucosamine
  lipid II:glycine glycyltransferase, rxn21625; EC 2.3.2.16; MetaCyc RXN-11310; also called N-acetylmuramoyl-L-alanyl-D-glutamyl-L-lysyl-D-alanyl-D-alanine-diphosphoundecaprenyl-N-acetylglucosamine:N6-glycine transferase; femX
2 Glycyl-tRNA(Gly) + Und-PP-MurNAc-(GlcNAc)-L-Ala-D-isoglutaminyl-L-Lys-(Gly)-D-Ala-D-Ala <=> 2 H+ + 2 tRNA(Gly) + Und-PP-MurNAc-(GlcNAc)-L-Ala-D-isoglutaminyl-L-Lys-(Gly)3-D-Ala-D-Ala
  glycyl-tRNA:undecaprenyl-diphospho-N-acetylmuramoyl-(N-acetylglucosamine)-L-alanyl-D-isoglutaminyl-L-lysyl-(glycyl)-D-alanyl-D-alanine glycyltransferase, rxn14147; EC 2.3.2.17; KEGG R08777; Rhea 30439, 30440, 30441, 30442; not balanced as written (MI:C:-10/H:-22/N:10/O:-26/P:-4/R:-4|CI:4)
GlcNAc-(1->4)-MurNAc(oyl-L-Ala-gamma-D-iGln-L-Lys-(Gly)-D-Ala-D-Ala)-diphosphoundecaprenol + 2 Charged-GLY-tRNAs <=> GlcNAc-(1->4)-MurNAc(oyl-L-Ala-gamma-D-iGln-L-Lys-(Gly)3-D-Ala-D-Ala)-diphosphoundecaprenol + 2 GLY-tRNAs
  femA (gene name), rxn21615; EC 2.3.2.17; MetaCyc RXN-11296; also called N-acetylmuramoyl-L-alanyl-D-glutamyl-L-lysyl-(N6-glycyl)-D-alanyl-D-alanine-diphosphoundecaprenyl-N-acetylglucosamine:glycine glycyltransferase; N-acetylmuramoyl-L-alanyl-D-glutamyl-L-lysyl-(N6-glycyl)-D-alanyl-D-alanine-ditrans,octacis-diphosphoundecaprenyl-N-acetylglucosamine:glycine glycyltransferase
2 Glycyl-tRNA(Gly) + Und-PP-MurNAc-(GlcNAc)-L-Ala-D-isoglutaminyl-L-Lys-(Gly)3-D-Ala-D-Ala <=> 2 H+ + Undecaprenyl-diphospho-N-acetylmuramoyl-(N-acetylglucosamine)-L- alanyl-D-isoglutaminyl-L-lysyl-(glycyl)5-D-alanyl-D-alanine + 2 tRNA(Gly)
  glycyl-tRNA:undecaprenyl-diphospho-N-acetylmuramoyl-(N-acetylglucosamine)-L-alanyl-D-isoglutaminyl-L-lysyl-(glycyl)3-D-alanyl-D-alanine glycyltransferase, rxn14198; EC 2.3.2.18; KEGG R08778; Rhea 30443, 30444, 30445, 30446; not balanced as written (MI:C:-10/H:-22/N:10/O:-26/P:-4/R:-4|CI:4)
GlcNAc-(1->4)-MurNAc(oyl-L-Ala-gamma-D-iGln-L-Lys-(Gly)3-D-Ala-D-Ala)-diphosphoundecaprenol + 2 Charged-GLY-tRNAs <=> GlcNAc-(1->4)-MurNAc(oyl-L-Ala-gamma-D-Glu-L-Lys-(Gly)5-D-Ala-D-Ala)-diphosphoundecaprenol + 2 GLY-tRNAs
  femB (gene name), rxn21616; EC 2.3.2.18; MetaCyc RXN-11297; also called N-acetylmuramoyl-L-alanyl-D-glutamyl-L-lysyl-(N6-triglycine)-D-alanyl-D-alanine-diphosphoundecaprenyl-N-acetylglucosamine:glycine glycyltransferase; N-acetylmuramoyl-L-alanyl-D-glutamyl-L-lysyl-(N6-triglycine)-D-alanyl-D-alanine-ditrans,octacis-diphosphoundecaprenyl-N-acetylglucosamine:glycine glycyltransferase
L-Leucyl-tRNA + L-Phenylalanyl-tRNA(Phe) <=> tRNA(Leu) + tRNA(Phe) + Cyclo(L-leucyl-L-phenylalanyl)
  L-leucyl-tRNALeu:L-phenylalanyl-tRNAPhe leucyltransferase (cyclizing), rxn40165; EC 2.3.2.20; KEGG R10334; Rhea 50940, 50941, 50942, 50943; not balanced as written (MI:C:-15/H:-28/N:5/O:-26/P:-4/R:-3|CI:2)
H+ + Charged-LEU-tRNAs + Charged-PHE-tRNAs <=> LEU-tRNAs + PHE-tRNAs + Cyclo(L-leucyl-L-phenylalanyl)
  unnamed reaction, rxn42100; EC 2.3.2.20; MetaCyc RXN-14335
2 L-Tyrosyl-tRNA(Tyr) <=> 2 tRNA(Tyr) + Cyclo(L-tyrosyl-L-tyrosyl)
  L-tyrosyl-tRNATyr:L-tyrosyl-tRNATyr tyrosyltransferase (cyclizing), rxn40166; EC 2.3.2.21; KEGG R10335; Rhea 46448, 46449, 46450, 46451; not balanced as written (MI:C:-20/H:-32/O:-26/P:-4/R:-2|CI:2)
H+ + Charged-PHE-tRNAs + Charged-TYR-tRNAs <=> PHE-tRNAs + TYR-tRNAs + cyclo(L-phenylalanyl-L-tyrosyl)
  unnamed reaction, rxn40515; EC 2.3.2.21; MetaCyc RXN-15418
2 L-Leucyl-tRNA <=> 2 tRNA(Leu) + Cyclo(L-leucyl-L-leucyl)
  L-leucyl-tRNALeu:L-leucyl-tRNALeu leucyltransferase (cyclizing), rxn40167; EC 2.3.2.22; KEGG R10336; Rhea 46452, 46453, 46454, 46455; not balanced as written (MI:C:-20/H:-32/O:-26/P:-4/R:-2|CI:2)
2 Charged-LEU-tRNAs <=> 2 LEU-tRNAs + Cyclo(L-leucyl-L-leucyl)
  unnamed reaction, rxn45534; EC 2.3.2.22; MetaCyc RXN8J2-80
S-ubiquitinyl-UAP-E1-L-cysteine <=> S-ubiquitinyl-UCP-E2-L-cysteine
  unnamed reaction, rxn44492; EC 2.3.2.23; MetaCyc RXN-15556, RXN-19963
Protein-L-lysine + S-ubiquitinyl-E3-independent-E2-Cys <=> H+ + L-Cysteine-Desulfurases + PROTEIN-N-UBIQUITYL-LYSINE
  unnamed reaction, rxn42877; EC 2.3.2.24; MetaCyc RXN-16313
N-Terminal amino acid + S-ubiquitinyl-UAP-E1-L-cysteine <=> H+ + L-Cysteine-Desulfurases + N-terminal-ubiquitinyl-proteins
  unnamed reaction, rxn42981; EC 2.3.2.25; MetaCyc RXN-15565
S-ubiquitinyl-UCP-E2-L-cysteine <=> S-ubiquitinyl-HECT-E3-UCP-L-cysteine
  unnamed reaction, rxn43388; EC 2.3.2.26; MetaCyc RXN-15559
Protein-L-lysine + S-ubiquitinyl-UCP-E2-L-cysteine <=> H+ + L-Cysteine-Desulfurases + PROTEIN-N-UBIQUITYL-LYSINE
  unnamed reaction, rxn43851; EC 2.3.2.27, 2.3.2.31; MetaCyc RXN-15561, RXN-19355
CmaA-L-allo-isoleucine <=> CmaD-L-allo-isoleucine
  unnamed reaction, rxn41779; EC 2.3.2.28; MetaCyc RXN-16277
Charged-LEU-tRNAs + Proteins-With-N-Terminal-Asp <=> LEU-tRNAs + N-terminal-L-leucyl-L-aspartyl-Protein
  unnamed reaction, rxn43057; EC 2.3.2.29; MetaCyc RXN-17899
BCCP-monomers + S-NEDD8-yl-NEDD8-E2-L-cysteine <=> H+ + L-Cysteine-Desulfurases + PROTEIN-N-UBIQUITYL-LYSINE
  unnamed reaction, rxn46509; EC 2.3.2.32; MetaCyc RXN-18740